Organism: Clostridia-1
Source: RegPrecise 3
Regulator type: Transcription factor
Regulation mode: repressor
Genomes: Clostridium beijerincki NCIMB 8052 (4 genes); Clostridium tetani E88 (2 genes); Clostridium acetobutylicum ATCC 824 (3 genes); Clostridium novyi NT (4 genes); Clostridium botulinum A str. ATCC 3502 (4 genes); Clostridium kluyveri DSM 555 (4 genes); Clostridium butyricum 5521 (4 genes)
Most common sites: TACTAGTGTATATACATGTGAT, CAATGGTGTATATACACCTGTA, TACTAGTGTATATACATTAGTA, TTAAAATGTATATACAGATGTA, ATTTAATGTATATACACCTGTA, TACTACTGTATATACAGTAGTA

Regulated gene orthologs, most conserved first:
- niaX (Substrate-specific component NiaX of predicted niacin ECF transporter): 6 of 7 genomes (Cbei_1404, CTC01003, NT01CX_1651, CBO2620, CKL_1488, CBY_0041)
- nadA (Quinolinate synthetase (EC 4.1.99.-)): 6 of 7 genomes (Cbei_0792, CAC1025, NT01CX_0090, CBO1448, CKL_0748, CBY_3922)
- nadB (L-aspartate oxidase (EC 1.4.3.16)): 6 of 7 genomes (Cbei_0793, CAC1024, NT01CX_0089, CBO1447A, CKL_0749, CBY_3921)
- nadC (Quinolinate phosphoribosyltransferase [decarboxylating] (EC 2.4.2.19)): 6 of 7 genomes (Cbei_0794, CAC1023, NT01CX_0088, CBO1447, CKL_0750, CBY_3920)
- pncA (Nicotinamidase (EC 3.5.1.19)): 1 of 7 genomes (CTC00699)

Regulog: NiaR - Clostridia-1
Biological process: NAD biosynthesis
Effector: Niacin
Regulator family: NiaR
